Relations of Homo sapiens F2RL1 in Comparative Toxicogenomics Database, through Pathway Commons
Gene-to-gene relations here were derived automatically, often by joining two papers through a shared chemical. They need not mean that one gene acts on the other.

F2RL1 catalyses a step that precedes the step catalysed by PTH [PMID 15891005, 17571167]; VDR [PMID 15883634, 16048257, 17571167].
F2RL1 changes the state of ALG2 [PMID 16793902, 17571167, 18997320]; ALOX5 [PMID 7577949, 16793902, 17571167]; ALPP [PMID 16793902, 16815919, 17571167]; ANXA5 [PMID 11578147, 16076491, 16793902, 17571167]; AOC1 [PMID 12072962, 16793902, 17571167]; BID [PMID 16793902, 17571167, 19284563]; CALM1 [PMID 15381065, 15628869, 16793902, 17571167]; CAPN1 [PMID 16793902, 17571167, 31398423]; CASR [PMID 16793902, 17571167]; CDK5R1 [PMID 16793902, 17571167, 18242949]; CP [PMID 16793902, 17242517, 17571167]; F8 [PMID 11513607, 16793902, 17571167]; GABBR1 [PMID 15627515, 16793902, 17571167]; GABBR2 [PMID 15627515, 16793902, 17571167]; GAST [PMID 9277405, 16793902, 17571167]; IL1B [PMID 16793902, 17571167, 21320518]; IL2 [PMID 16793902, 17571167, 21320518]; ITGB1BP2 [PMID 16793902, 17571167, 23184943]; ITIH1 [PMID 16768462, 16793902, 17571167]; ITIH2 [PMID 16768462, 16793902, 17571167]; MARCO [PMID 16793902, 17571167, 18836211]; MGP [PMID 16793902, 17571167, 18369157]; MMP1 [PMID 21245013]; MMP2 [PMID 16793902, 17571167, 22314268]; MMP9 [PMID 16793902, 17571167, 22314268].
F2RL1 changes the state of OCLN [PMID 11054866, 16793902, 17571167]; PCDH19 [PMID 16793902, 17571167, 18469813]; PRL [PMID 6197504, 16793902, 17571167]; PRLR [PMID 6197504, 16793902, 17571167]; PTK2 [PMID 10640419, 11054866, 16793902, 17571167, 29803841]; RYR1 [PMID 15381065, 15628869, 16793902, 17571167]; S100A13 [PMID 16766622, 16793902, 17571167]; S100A2 [PMID 16793902, 17239974, 17571167]; S100A8 [PMID 16793902, 17050004, 17571167]; S100A9 [PMID 16793902, 17050004, 17571167]; SOD1 [PMID 16793902, 17571167]; SUGT1 [PMID 16793902, 17571167, 23184943]; TJP1 [PMID 11054866, 16793902, 17571167]; TNFAIP6 [PMID 16768462, 16793902, 17571167]; TNNC1 [PMID 16793902, 17571167, 18212018]; UMOD [PMID 16793902, 17571167, 35263610]; WNT5A [PMID 16793902, 17571167, 24658506].
F2RL1 controls expression of IL6 [PMID 26160521]; MMP1 [PMID 21245013].
F2RL1 controls production of Ca ++ [PMID 16793902].
F2RL1 has its expression controlled by EGF [PMID 24758408]; NOG [PMID 27188386]; PPARA [PMID 19710929]; TGFB1 [PMID 30165855].
F2RL1 is affected by (6aR,11aS,11bR)-10-acetyl-11-hydroxy-7,7-dimethyl-2,6,6a,7,11a,11b-hexahydro-9H-pyrrolo[1',2':2,3]isoindolo[4,5,6-cd]indol-9-one [PMID 11804840]; 17beta-estradiol [PMID 20660070, 24758408, 30165855, 31614463]; 2,2',5,5'-tetrachlorobiphenyl [PMID 36804509]; 2,3,7,8-tetrachlorodibenzodioxine [PMID 20106945, 33387578]; 2-palmitoylglycerol [PMID 37199045]; 3',5'-cyclic AMP [PMID 11804840]; 3,3',4,4',5-pentachlorobiphenyl [PMID 23196670, 35618242]; 4-(ethoxymethylene)-2-phenyloxazol-5-one [PMID 23999411]; 5-aza-2'-deoxycytidine [PMID 17145863]; Arsenic Trioxide [PMID 25258189]; BKM120 [PMID 36139627]; Copper [PMID 20971185]; Enterolactone [PMID 19167446]; Lactic Acid [PMID 30851411]; S-(1,2-dichlorovinyl)-L-cysteine [PMID 33725128]; Tanshinone I [PMID 15849732]; aflatoxin B1 [PMID 27153756]; all-trans-retinoic acid [PMID 21934132]; aripiprazole [PMID 31476115]; barium(0) [PMID 11804840]; belinostat [PMID 26272509, 27188386]; benzo[a]pyrene [PMID 21632981, 21871943, 22228805, 27901495, 32234424]; bisphenol A [PMID 30903817, 31601247]; bortezomib [PMID 20977926]; bumetanide [PMID 11804840].
F2RL1 is affected by butan-1-ol [PMID 29432896]; carbamazepine [PMID 25979313]; cisplatin [PMID 27392435]; clotrimazole [PMID 11804840]; coumestrol [PMID 19167446]; crocidolite asbestos [PMID 25757056]; cyclosporin A [PMID 20106945, 21632981, 25562108]; dinophysistoxin 1 [PMID 28939011]; dorsomorphin [PMID 27188386]; doxorubicin [PMID 29803840]; edelfosine [PMID 17571167]; entinostat [PMID 26272509, 27188386]; ethanol [PMID 29432896]; fulvestrant [PMID 31601247]; hydrogen peroxide [PMID 23410634]; indometacin [PMID 11804840]; isobutanol [PMID 29432896]; leflunomide [PMID 28988120]; menadione [PMID 23410634]; methotrexate [PMID 17400583, 17696278]; methylmercury chloride [PMID 23179753]; methylparaben [PMID 31745603]; nickel atom [PMID 23195993]; nickel dichloride [PMID 17312168]; ozone [PMID 31476115].
F2RL1 is affected by panobinostat [PMID 26272509, 27188386]; pentanal [PMID 26079696]; phenylmercury acetate [PMID 27188386]; pirinixic acid [PMID 19710929]; poly(ethylene glycol) [PMID 24888373]; potassium chromate [PMID 22714537]; progesterone [PMID 20660070]; quercetin [PMID 21632981]; quercitrin [PMID 25193878]; sodium arsenite [PMID 20371982, 37682722]; sotorasib [PMID 36139627]; temozolomide [PMID 31758290]; tert-butyl hydroperoxide [PMID 23410634]; thapsigargin [PMID 29453283]; trametinib [PMID 36139627]; trichostatin A [PMID 24935251, 26272509, 27188386]; tris(2-butoxyethyl) phosphate [PMID 29024780]; valproic acid [PMID 19101580, 23179753, 23527032, 24383497, 24935251, 26272509 and 2 more].